MNXR129955: reaction in the MetaNetX namespace

Reaction: 2-Aminobenzoyl-KLR (MNXM162274) + ASKQ-N-(2,4-dinitrophenyl)ethylenediamine (MNXM167130) = 2-Aminobenzoyl-KLRASKQ-N-(2,4-dinitrophenyl)ethylenediamine (MNXM165755) + H2O (WATER)
Not balanced or not checked.
Compounds:
- 2-Aminobenzoyl-KLR (MNXM162274; sabiorkM:25697)
- ASKQ-N-(2,4-dinitrophenyl)ethylenediamine (MNXM167130; sabiorkM:25579)
- 2-Aminobenzoyl-KLRASKQ-N-(2,4-dinitrophenyl)ethylenediamine (MNXM165755; sabiorkM:25777)
- H2O (WATER; mnx:WATER), H2O, charge 0, SMILES [H]O[H]
EC numbers: 3.4.21

The same reaction in each source database:
- SABIO-RK 10693: H2O + 2-Aminobenzoyl-KLRASKQ-N-(2,4-dinitrophenyl)ethylenediamine = ASKQ-N-(2,4-dinitrophenyl)ethylenediamine + 2-Aminobenzoyl-KLR
